Possible Homo sapiens genes, matched automatically to the figure's text: MALT1, ICOS, CTLA4, BCR, CD28, PLCG1, PLCG2, BCL10

Caption: CARMA/CARD-dependent and-independent MALT1 activation. (A) In the depicted T cell malignancies, gain-of-function mutations in CARMA1 or its upstream regulators or in-frame gene fusions of the T-cell co-receptor CD28 with ICOS or CTLA-4 are thought to promote MALT1 constitutive activation. (B) In the indicated B-cell lymphomas constitutive MALT1 protease activity can be driven by oncogenic mutations in CARMA1, CD79A or CD79B, which may be relevant in combination with self-antigen recognition. A subset of MCL and CLL are also addicted to this pathway by unknown mechanisms. (C) A large proportion of MALT lymphoma harbors a chromosomal translocation leading to formation of an oncogenic MALT1-API2 fusion protein. (D) In primary effusion lymphoma (PEL), NF-κB is activated through viral latency proteins such as K13 and K15, which activate NF-κB directly or via MALT1-BCL10. (A,B), mutations and self-antigen are depicted with a yellow star. (A,D) Open questions are depicted with red question marks. PTCL, peripheral T-cell lymphoma; ATLL adult T-cell leukemia/lymphoma; ABC, activated B-cell subtype; DLBCL, diffuse large B-cell lymphoma; BENTA, B-cell expansion with NF-κB and T-cell anergy; MCL, mantle cell lymphoma; CLL, chronic lymphocytic/leukemia.
Paper: Holding All the CARDs: How MALT1 Controls CARMA/CARD-Dependent Signaling. Mélanie Juilland, et al. Front Immunol. 2018;9:1927. PMC6125328, F4
Pathway figure: CARMA/CARD-dependent and-independent MALT1 activation
